Data on one enzyme class from the literature (BRENDA)
Reaction: D-Arabinonate = 2-dehydro-3-deoxy-D-arabinonate + H2O

Natural substrates and products:
- D-arabinonate -> 2-dehydro-3-deoxy-D-arabinonate + H2O (the enzyme is involved in the conversion of D-arabinose into the tricarboxylic acid cycle intermediate 2-oxoglutarate via the pentose oxidation pathway); Saccharolobus solfataricus, Saccharolobus solfataricus P2 [Brouns 2006]

Substrates and products:
- no activity with D-gluconate up to 20 mM; Saccharolobus solfataricus, Saccharolobus solfataricus P2 [Brouns 2006]
- D-arabinonate -> 2-dehydro-3-deoxy-D-arabinonate + H2O; Saccharolobus solfataricus, Saccharolobus solfataricus P2 [Brouns 2006]

Metals and ions:
- Mg2+ (the enzyme catalyzes the Mg2+-dependent dehydration reaction of D-arabinonate to 2-keto-3-deoxy-D-arabinonate); Saccharolobus solfataricus [Brouns 2006]

kcat:
- 1.8 s-1 for D-Arabinonate (pH 7.5, 70°C); Saccharolobus solfataricus [Brouns 2006]

Subunits:
- octamer (8 * 42437, calculated from sequence); Saccharolobus solfataricus [Brouns 2006]

Molecular weight:
- 340700 Da (mass spectrometry); Saccharolobus solfataricus [Brouns 2006]
- 42437 Da (8 * 42437, calculated from sequence); Saccharolobus solfataricus [Brouns 2006]

pH optimum:
- 6.7; Saccharolobus solfataricus [Brouns 2006]
- 7.5 (assay at); Saccharolobus solfataricus [Brouns 2006]

pH range:
- 5.2-10.2 (more than 50% of maximal activity); Saccharolobus solfataricus [Brouns 2006]

Temperature optimum:
- 70 °C (assay at); Saccharolobus solfataricus [Brouns 2006]
- 85 °C; Saccharolobus solfataricus [Brouns 2006]

Temperature range:
- 75-92 °C (more than 50% of maximal activity); Saccharolobus solfataricus [Brouns 2006]

Thermal stability:
- 86 °C (half-life time: 18 min); Saccharolobus solfataricus [Brouns 2006]
- 90 °C (half-life time: below 10 min); Saccharolobus solfataricus [Brouns 2006]

Cloning:
- expression in Escherichia coli; Saccharolobus solfataricus [Brouns 2006]

Enzyme: EC 4.2.1.5: Arabinonate dehydratase.
Class: Lyases > Carbon-oxygen lyases > Hydro-lyases
Synonyms: araD, Dehydratase, arabinonate, Sso3124
BRENDA pathways: degradation of pentoses
KEGG pathways: Ascorbate and aldarate metabolism
MetaCyc pathways: D-arabinose degradation III; D-arabinose degradation IV
Protein:
- araD (Q97U96); Saccharolobus solfataricus, Saccharolobus solfataricus P2 [Brouns 2006]
Names used:
- araD; Saccharolobus solfataricus [Brouns 2006]
- Sso3124; Saccharolobus solfataricus [Brouns 2006]

References:
[Brouns 2006] Brouns, S.J.; Walther, J.; Snijders, A.P.; van de Werken, H.J.; Willemen, H.L.; Worm, P.; de Vos, M.G.; Andersson, A.; Lundgren, M.; Mazon, H.F.; van den Heuvel, R.H.; Nilsson, P.; Salmon, L.; de Vos, W.M.; Wright, P.C.; Bernander, R.; van der Oost, J. Identification of the missing links in prokaryotic pentose oxidation pathways: evidence for enzyme recruitment (2006), J. Biol. Chem., 281, 27378-27388.